Pathway: AMP biosynthesis via de novo pathway
Organism: Vibrio cholerae serotype O1 (strain ATCC 39315 / El Tor Inaba N16961)

Class: Purine metabolism

Sub-pathway: AMP from IMP
Step 1 of 2: Adenylosuccinate synthetase, gene purA (VC_2602), UniProt Q9KNX8, EC 6.3.4.4
  IMP + L-aspartate + GTP = N(6)-(1,2-dicarboxyethyl)-AMP + GDP + phosphate + 2 H(+) [RHEA:15753]
  Cofactors: Mg(2+)
  Location: Cytoplasm
  Function: Plays an important role in the de novo pathway of purine nucleotide biosynthesis. Catalyzes the first committed step in the biosynthesis of AMP from IMP.
  Evidence for the pathway: by sequence model
